a ganglioside GM4 (d18:1(4E)) + CMP-N-acetyl-beta-neuraminate = an N-acetyl-alpha-neuraminosyl-(2->8)-N-acetyl-alpha-neuraminosyl-(2->3)-beta-D-galactosyl-(1<->1')-N-acylsphing-4-enine + CMP + H(+)
Rhea reaction RHEA:48924

Left side:
- a ganglioside GM4 (d18:1(4E)) [N-acetyl-α-neuraminosyl-(2→3)-β-D-galactosylceramide(1−)]: CHEBI:78482; formula C36H62N2O16R, charge -1; SMILES *C(=O)N[C@@H](CO[C@@H]1O[C@H](CO)[C@H](O)[C@H](O[C@]2(C(=O)[O-])C[C@H](O)[C@@H](NC(C)=O)[C@H]([C@H](O)[C@H](O)CO)O2)[C@H]1O)[C@H](O)/C=C/CCCCCCCCCCCCC
- CMP-N-acetyl-beta-neuraminate [CMP-N-acetyl-β-neuraminate(2−)]: CHEBI:57812; formula C20H29N4O16P, charge -2; SMILES CC(=O)N[C@H]1[C@H]([C@H](O)[C@H](O)CO)O[C@](OP(=O)([O-])OC[C@H]2O[C@@H](n3ccc(N)nc3=O)[C@H](O)[C@@H]2O)(C(=O)[O-])C[C@@H]1O
Right side:
- an N-acetyl-alpha-neuraminosyl-(2->8)-N-acetyl-alpha-neuraminosyl-(2->3)-beta-D-galactosyl-(1<->1')-N-acylsphing-4-enine [α-Neu5Ac-(2→8)-α-Neu5Ac-(2→3)-β-D-Gal-(1↔1')-N-acylsphingosine(2−)]: CHEBI:90858; formula C47H78N3O24R, charge -2; SMILES *C(=O)N[C@@H](CO[C@@H]1O[C@H](CO)[C@H](O)[C@H](O[C@]2(C(=O)[O-])C[C@H](O)[C@@H](NC(C)=O)[C@H]([C@H](O)[C@@H](CO)O[C@]3(C(=O)[O-])C[C@H](O)[C@@H](NC(C)=O)[C@H]([C@H](O)[C@H](O)CO)O3)O2)[C@H]1O)[C@H](O)/C=C/CCCCCCCCCCCCC
- CMP [cytidine 5'-monophosphate(2−)]: CHEBI:60377; formula C9H12N3O8P, charge -2; SMILES Nc1ccn([C@@H]2O[C@H](COP(=O)([O-])[O-])[C@@H](O)[C@H]2O)c(=O)n1
- H(+) [hydron]: CHEBI:15378; formula H, charge 1; SMILES [H+]
Reaction SMILES (left to right): *C(=O)N[C@@H](CO[C@@H]1O[C@H](CO)[C@H](O)[C@H](O[C@]2(C(=O)[O-])C[C@H](O)[C@@H](NC(C)=O)[C@]([H])([C@H](O)[C@H](O)CO)O2)[C@H]1O)[C@H](O)/C=C/CCCCCCCCCCCCC.[H][C@@]1([C@H](O)[C@H](O)CO)O[C@](OP(=O)([O-])OC[C@H]2O[C@@H](N3C=CC(N)=NC3=O)[C@H](O)[C@@H]2O)(C(=O)[O-])C[C@H](O)[C@H]1NC(C)=O>>*C(=O)N[C@@H](CO[C@@H]1O[C@H](CO)[C@H](O)[C@H](O[C@]2(C(=O)[O-])C[C@H](O)[C@@H](NC(C)=O)[C@]([H])([C@H](O)[C@@H](CO)O[C@]3(C(=O)[O-])C[C@H](O)[C@@H](NC(C)=O)[C@]([H])([C@H](O)[C@H](O)CO)O3)O2)[C@H]1O)[C@H](O)/C=C/CCCCCCCCCCCCC.NC1=NC(=O)N([C@@H]2O[C@H](COP(=O)([O-])[O-])[C@@H](O)[C@H]2O)C=C1.[H+]
Status: approved, chemically balanced.
Gene Ontology function: GO:0003828 alpha-N-acetylneuraminate alpha-2,8-sialyltransferase activity
Specific form of: an N-acetyl-alpha-neuraminyl-(2->3)-beta-D-galactosyl derivative + CMP-N-acetyl-beta-neuraminate = an N-acetyl-alpha-neuraminyl-(2->8)-N-acetyl-alpha-neuraminyl-(2->3)-beta-D-galactosyl derivative + CMP + H(+) (RHEA:19313)
General form of 1 reaction(s):
- N-acetyl-alpha-neuraminosyl-(2->3)-beta-D-galactosyl-(1<->1')-ceramide + CMP-N-acetyl-beta-neuraminate = N-acetyl-alpha-neuraminosyl-(2->8)-N-acetyl-alpha-neuraminosyl-(2->3)-beta-D-galactosyl-(1<->1')-ceramide + CMP + H(+) (RHEA:48928)

Enzymes curated in Swiss-Prot (3 proteins, 3 organisms):
- Mus musculus (Mouse): St8sia6, Alpha-2,8-sialyltransferase 8F (Q8K4T1; experimental; PMID:11980897)
- Homo sapiens (Human): ST8SIA6, Alpha-2,8-sialyltransferase 8F (P61647; by similarity)
- Pan troglodytes (Chimpanzee): ST8SIA6, Alpha-2,8-sialyltransferase 8F (P61648; by similarity)

Literature: PMID:11980897
